Biosynthesis of 2,4-dihydroxy-5,6-dimethyl benzaldehyde in Aspergillus terreus NIH2624

Organism: Aspergillus terreus NIH2624 (NCBI taxon 341663)
Biosynthetic class: PKS
Locus: CH476598.1, positions 173000-194000. Evidence linking the locus to the compound: Heterologous expression; Enzymatic assays
Annotation: completeness unknown, quality questionable.

Compounds
2,4-dihydroxy-5,6-dimethyl benzaldehyde

Genes, in cluster order
ATEG_03629 (EAU35431.1; 2590 aa, - strand): hypothetical protein. predicted role: biosynthetic; domain order PKS_KS(Iterative-KS) - PKS_AT - PKS_DH - PP-binding - PP-binding - cMT
ATEG_03630 (EAU35432.1; 1069 aa, - strand): predicted protein. predicted role: biosynthetic; domain order AMP-binding - TD
ATEG_03631 (EAU35433.1; 464 aa, - strand): predicted protein. predicted role: biosynthetic, additional; domains p450
ATEG_03632 (EAU35434.1; 245 aa, - strand): conserved hypothetical protein. predicted role: biosynthetic, additional; domain order PKS_KR
ATEG_03633 (EAU35435.1; 273 aa, + strand): predicted protein. predicted role: transport
ATEG_03634 (EAU35436.1; 319 aa, - strand): conserved hypothetical protein. predicted role: biosynthetic, additional; domains RmlD_sub_bind
ATEG_03635 (EAU35437.1; 705 aa, + strand): conserved hypothetical protein. predicted role: biosynthetic, additional

References: PMID 24412543, PMID 24804152, doi:10.1016/j.chembiol.2013.12.005